podxl (ZFIN:ZDB-GENE-030131-2805)
Organism: Danio rerio
Type: Gene Ontology causal activity model

Annotated activities:
- podxl acts causally upstream of or within pronephric glomerulus morphogenesis [mutant phenotype: PMID 24224085]